Drug: Oxcarbazepine (JAN/USP/INN)
KEGG drug D00533
Also called: Oxtellar (TN); Trileptal (TN)

Properties:
Formula: C15H12N2O2
Exact mass: 252.0899
Mol weight: 252.27

Efficacy:
Anticonvulsant, Antiepileptic

Targets:
SCN1A
SCN2A
SCN3A
SCN4A
SCN5A
SCN8A
SCN9A
SCN10A
SCN11A

Pathways of the targets:
Dopaminergic synapse (hsa04728)

Interactions:
CYP induction: CYP3A
CYP inhibition: CYP2C19

Class:
Neuropsychiatric agent
DG03199  Antiepileptic agent
DG02034  Carboxamide antiepileptic
Metabolizing enzyme inhibitor
DG01933  CYP2C19 inhibitor
Metabolizing enzyme inducer
DG02853  CYP3A/CYP3A4 inducer

Products:
OXCARBAZEPINE (ANI Pharmaceuticals), OXCARBAZEPINE (Advagen Pharma Limited), OXCARBAZEPINE (Advagen Pharma), OXCARBAZEPINE (Advagen Pharma), OXCARBAZEPINE (Ajanta Pharma USA), OXCARBAZEPINE (American Health Packaging), OXCARBAZEPINE (Amneal Pharmaceuticals LLC), OXCARBAZEPINE (Apotex Corp.), OXCARBAZEPINE (Ascend Laboratories), OXCARBAZEPINE (AvPAK), OXCARBAZEPINE (Biocon Pharma), OXCARBAZEPINE (Bionpharma), OXCARBAZEPINE (Breckenridge Pharmaceutical), OXCARBAZEPINE (Breckenridge Pharmaceutical), OXCARBAZEPINE (Bryant Ranch Prepack), OXCARBAZEPINE (Bryant Ranch Prepack), OXCARBAZEPINE (Bryant Ranch Prepack), OXCARBAZEPINE (Bryant Ranch Prepack), OXCARBAZEPINE (Bryant Ranch Prepack), OXCARBAZEPINE (Bryant Ranch Prepack), OXCARBAZEPINE (Bryant Ranch Prepack), OXCARBAZEPINE (Bryant Ranch Prepack), OXCARBAZEPINE (Camber Pharmaceuticals), OXCARBAZEPINE (Camber Pharmaceuticals), OXCARBAZEPINE (Cardinal Health 107), OXCARBAZEPINE (Cardinal Health 107), OXCARBAZEPINE (Chartwell Governmental & Specialty RX), OXCARBAZEPINE (Chartwell RX), OXCARBAZEPINE (Coupler LLC), OXCARBAZEPINE (Coupler LLC), OXCARBAZEPINE (Coupler LLC), OXCARBAZEPINE (Coupler LLC), OXCARBAZEPINE (Coupler LLC), OXCARBAZEPINE (DirectRx), OXCARBAZEPINE (Direct_rx), OXCARBAZEPINE (EPIC PHARMA), OXCARBAZEPINE (Glenmark Pharmaceuticals), OXCARBAZEPINE (Golden State Medical Supply), OXCARBAZEPINE (Ingenus Pharmaceuticals), OXCARBAZEPINE (Kanchan Healthcare), OXCARBAZEPINE (Macleods Pharmaceuticals Limited), OXCARBAZEPINE (Major Pharmaceuticals), OXCARBAZEPINE (Major Pharmaceuticals), OXCARBAZEPINE (Marlex Pharmaceuticals), OXCARBAZEPINE (NCS HealthCare of KY), OXCARBAZEPINE (NorthStar RxLLC), OXCARBAZEPINE (NorthStar RxLLC), OXCARBAZEPINE (Precision Dose), OXCARBAZEPINE (Preferred Pharmaceuticals), OXCARBAZEPINE (Proficient Rx LP), OXCARBAZEPINE (Proficient Rx LP), OXCARBAZEPINE (REMEDYREPACK), OXCARBAZEPINE (REMEDYREPACK), OXCARBAZEPINE (REMEDYREPACK), OXCARBAZEPINE (REMEDYREPACK), OXCARBAZEPINE (REMEDYREPACK), OXCARBAZEPINE (REMEDYREPACK), OXCARBAZEPINE (REMEDYREPACK), OXCARBAZEPINE (REMEDYREPACK), OXCARBAZEPINE (REMEDYREPACK), OXCARBAZEPINE (REMEDYREPACK), OXCARBAZEPINE (REMEDYREPACK), OXCARBAZEPINE (REMEDYREPACK), OXCARBAZEPINE (Sun Pharmaceutical Industries), OXCARBAZEPINE (Sun Pharmaceutical Industries), OXCARBAZEPINE (Umedica Laboratories USA), OXCARBAZEPINE (XLCare Pharmaceuticals), OXCARBAZEPINE (Zydus Lifesciences Limited), OXCARBAZEPINE (Zydus Pharmaceuticals (USA))

Classification:
Anatomical Therapeutic Chemical (ATC) classification > N NERVOUS SYSTEM > N03 ANTIEPILEPTICS > N03A ANTIEPILEPTICS > N03AF Carboxamide derivatives > N03AF02 Oxcarbazepine
USP drug classification > Anticonvulsants > Sodium Channel Agents > Oxcarbazepine
Drug groups > Neuropsychiatric agent > DG03199  Antiepileptic agent > DG02034  Carboxamide antiepileptic
Drug groups > Metabolizing enzyme inhibitor > DG01933  CYP2C19 inhibitor
Drug groups > Metabolizing enzyme inducer > DG02853  CYP3A/CYP3A4 inducer
Drug classes > Neuropsychiatric agent > DG03199  Antiepileptic agent
Target-based classification of drugs > Ion channels > Voltage-gated ion channels > Sodium channels > SCN1A
Target-based classification of drugs > Ion channels > Voltage-gated ion channels > Sodium channels > SCN2A
Target-based classification of drugs > Ion channels > Voltage-gated ion channels > Sodium channels > SCN3A
Target-based classification of drugs > Ion channels > Voltage-gated ion channels > Sodium channels > SCN4A
Target-based classification of drugs > Ion channels > Voltage-gated ion channels > Sodium channels > SCN5A
Target-based classification of drugs > Ion channels > Voltage-gated ion channels > Sodium channels > SCN8A
Target-based classification of drugs > Ion channels > Voltage-gated ion channels > Sodium channels > SCN9A
Target-based classification of drugs > Ion channels > Voltage-gated ion channels > Sodium channels > SCN10A
Target-based classification of drugs > Ion channels > Voltage-gated ion channels > Sodium channels > SCN11A
New drug approvals in the USA [br08319.html] > New molecular entities and new therapeutic biological products
New drug approvals in Japan [br08318.html] > Drugs with new active ingredients
New drug approvals in the USA, Europe and Japan [br08328.html] > Approval dates by FDA, EMA and PMDA
Drug metabolizing enzymes and transporters [br08309.html] > Drug metabolizing enzymes
Pharmacogenomic biomarkers [br08341.html] > Polymorphisms and mutations affecting drug response

Comment:
Carboxamide derivative
Same as: C07492
ATC code: N03AF02
Product: D00533<US>

Cross-references:
CAS: 28721-07-5
PubChem: 7847599
ChEBI: 7824
LigandBox: D00533
J-GLOBAL: J21.258J
